OR11H7 (Homo sapiens): relations recorded in Comparative Toxicogenomics Database

OR11H7 is affected by sodium arsenite [PMID 29301061].